Pathway: L-serine biosynthesis
Organism: Herminiimonas arsenicoxydans

Class: Amino-acid biosynthesis

Sub-pathway: L-serine from 3-phospho-D-glycerate
Step 2 of 3: Phosphoserine aminotransferase, gene serC (HEAR2580), UniProt A4G865, EC 2.6.1.52
  O-phospho-L-serine + 2-oxoglutarate = 3-phosphooxypyruvate + L-glutamate [RHEA:14329]
  4-(phosphooxy)-L-threonine + 2-oxoglutarate = (R)-3-hydroxy-2-oxo-4-phosphooxybutanoate + L-glutamate [RHEA:16573]
  Cofactors: pyridoxal 5'-phosphate
  Location: Cytoplasm
  Evidence for the pathway: by sequence model
